Retinoic acid suppresses the canonical Wnt signaling pathway in embryonic stem cells and activates the noncanonical Wnt signaling pathway
Retinoic acid suppresses the canonical Wnt signaling pathway in embryonic stem cells and activates the noncanonical Wnt signaling pathway. Kwame Osei-Sarfo, et al. Stem Cells. ;32(8):2061-2071. PMC4106995, F7

(A) In pluripotent conditions or in the absence of RA, the canonical Wnt signaling pathway activation culminates with Tcf1 and β-catenin binding to selective Wnt response elements (WREs; white boxes) and induction of the transcription of genes necessary for pluripotency/stemness.(B) In presence of RA, the noncanonical Wnt signaling pathway is activated and its downstream effects cause a reduction in the expression of Tcf1 and in the binding of Tcf1 at specific Tcf1-specific WREs. This reduction in WRE promoter binding, along with increased expression of Tcf3, enhances the ability of Tcf3 to bind Tcf1-selective WREs, reducing the transcription of genes necessary for maintaining the pluripotent/stem cell state. RA allows the binding of Tcf3 to WREs that promote the transcription of specific genes that are expressed in a differentiated state (black box).

Candidate Homo sapiens genes, from OCR of the figure and alias matching: WNT8B, WNT9A, WNT10A, WNT8A, WNT6, TCF7, WNT7A, WNT7B, WNT2B, WNT1, WNT9B, WNT4, WNT5B, WNT10B, WNT2, WNT3, WNT5A, WNT16, TCF3, WNT11, WNT3A
